Type: protein
Organism: Homo sapiens

Curated causal relations that act on it:
GSK3B (Glycogen synthase kinase-3 beta) destabilizes [this protein] by phosphorylation at Thr372 (EPSAPPHtSGVSLGE).
  Evidence (PMID 33400290; Homo sapiens): Activation of GSK3beta promotes [this protein] degradation in the proteasome . Taken together, IL-37-induced [this protein] internalization is dependent on phosphorylation of [this protein] in T372 residue by GSK3β.

Regulated entity: SIGIRR
Identifier: Q6IA17
Protein name: Single Ig IL-1-related receptor